Organism: Leptothrix cholodnii (strain ATCC 51168 / LMG 8142 / SP-6) (Leptothrix discophora (strain SP-6))

Sub-pathway: 3-deoxy-D-manno-octulosonate from D-ribulose 5-phosphate
Step 2 of 3: 2-dehydro-3-deoxyphosphooctonate aldolase, gene kdsA (Lcho_1175), UniProt B1Y4K5, EC 2.5.1.55
  D-arabinose 5-phosphate + phosphoenolpyruvate + H2O = 3-deoxy-alpha-D-manno-2-octulosonate-8-phosphate + phosphate [RHEA:14053]
  Location: Cytoplasm
  Evidence for the pathway: by sequence model

Pathway: 3-deoxy-D-manno-octulosonate biosynthesis (carbohydrate biosynthesis) in Leptothrix cholodnii (strain ATCC 51168 / LMG 8142 / SP-6) (Leptothrix discophora (strain SP-6)).
